Benzo[a]pyrene-cis-9,10-dihydrodiol (cpd19542) in ModelSEED biochemistry

formula C20H14O2, charge 0, mass 286.0; SMILES O[C@@H]1C=Cc2cc3ccc4cccc5ccc(c2[C@@H]1O)c3c45; InChIKey GHARBPKRUUKTCI-OXQOHEQNSA-N

KEGG C18276

Formed in:
- NADH + O2 + H+ + Benzpyrene => NAD + Benzo[a]pyrene-cis-9,10-dihydrodiol (rxn16021, EC 1.14.12.12)
Consumed in:
- NAD + Benzo[a]pyrene-cis-9,10-dihydrodiol => NADH + H+ + 9,10-Dihydroxybenzo[a]pyrene (rxn16045, EC 1.3.1.29)